Organism: Pyrobaculum calidifontis (strain DSM 21063 / JCM 11548 / VA1)

Member: Putative [LysW]-L-2-aminoadipate/[LysW]-L-glutamate phosphate reductase, gene lysY (Pcal_0373), UniProt A3MT41, EC 1.2.1.103, 1.2.1.106
  [amino-group carrier protein]-C-terminal-N-(1-carboxy-5-oxopentan-1-yl)-L-glutamine + phosphate + NADP(+) = [amino-group carrier protein]-C-terminal-N-(1-carboxy-5-phosphooxy-5-oxopentan-1-yl)-L-glutamine + NADPH + H(+) [RHEA:41948]
  [amino-group carrier protein]-C-terminal-gamma-(L-glutamyl-5-semialdehyde)-L-glutamate + phosphate + NADP(+) = [amino-group carrier protein]-C-terminal-gamma-(5-phospho-L-glutamyl)-L-glutamate + NADPH + H(+) [RHEA:52668]
  Location: Cytoplasm
  Evidence for the pathway: by sequence model
Member: Putative [LysW]-aminoadipate/[LysW]-glutamate kinase, gene lysZ (Pcal_0372), UniProt A3MT40, EC 2.7.2.17, 2.7.2.19
  [amino-group carrier protein]-C-terminal-N-(1,4-dicarboxybutan-1-yl)-L-glutamine + ATP = [amino-group carrier protein]-C-terminal-N-(1-carboxy-5-phosphooxy-5-oxopentan-1-yl)-L-glutamine + ADP [RHEA:41944]
  [amino-group carrier protein]-C-terminal-gamma-(L-glutamyl)-L-glutamate + ATP = [amino-group carrier protein]-C-terminal-gamma-(5-phospho-L-glutamyl)-L-glutamate + ADP [RHEA:52632]
  Location: Cytoplasm
  Evidence for the pathway: by sequence model

Sub-pathway: L-arginine from L-ornithine and carbamoyl phosphate
Step 1 of 3: Ornithine carbamoyltransferase, gene argF (Pcal_1594), UniProt A3MWJ5, EC 2.1.3.3
  carbamoyl phosphate + L-ornithine = L-citrulline + phosphate + H(+) [RHEA:19513]
  Location: Cytoplasm
  Evidence for the pathway: by sequence model
Step 3 of 3: Argininosuccinate lyase, gene argH (Pcal_0368), UniProt A3MT36, EC 4.3.2.1
  2-(N(omega)-L-arginino)succinate = fumarate + L-arginine [RHEA:24020]
  Location: Cytoplasm
  Evidence for the pathway: by sequence model

Pathway: L-arginine biosynthesis (amino-acid biosynthesis) in Pyrobaculum calidifontis (strain DSM 21063 / JCM 11548 / VA1).
